gamma-aminobutyric acid receptor life cycle pathway

Organism: Homo sapiens
Source: BioCarta (as imported by the Pathway Interaction Database) gabapathway

Outcomes:
- protein ubiquitination: positive regulators: E3 (UBE3A)
- protein ubiquitination: positive regulators: E1 (UBA1)
- protein ubiquitination: positive regulators: E2 (UBE2A)

Steps (the source gives no order; links and order are inferred where one step's product is used by another):

(1) Transport
Inputs: GABA receptor [endoplasmic reticulum]
Outputs: GABA receptor
Where:
  GABA receptor = complex of GABA A Receptor alpha 6 (GABRA6), GABA A Receptor alpha 2 (GABRA2), GABA A Receptor alpha 3 (GABRA3), GABA A Receptor alpha 4 (GABRA4), GABA A receptor alpha 1 (GABRA1), GABA A Receptor alpha 5 (GABRA5)
Leads to: step 2

(2) Complex assembly
Inputs: vesicle-fusing atpase (NSF) + GABARAP + GABA receptor
Outputs: GABA receptor/GABARAP/NSF
Where:
  GABA receptor/GABARAP/NSF = complex of GABA A Receptor alpha 6 (GABRA6), vesicle-fusing atpase (NSF), GABA A Receptor alpha 2 (GABRA2), GABA A Receptor alpha 3 (GABRA3), GABARAP, GABA A Receptor alpha 4 (GABRA4), GABA A receptor alpha 1 (GABRA1), GABA A Receptor alpha 5 (GABRA5)
Leads to: step 3

(3) Transport
Inputs: GABA receptor/GABARAP/NSF
Outputs: GABA receptor/GABARAP/NSF [cytoplasm]
Leads to: step 8

(4)
Inputs: clathrin
Outputs: clathrin {active}
Catalyst: SRC
Leads to: step 5

(5)
Inputs: GABA/GABA receptor
Outputs: GABA/GABA receptor [cytoplasm]
Catalyst: clathrin {active} | Dynamin (DNM1)
Where:
  GABA/GABA receptor = complex of GABA A Receptor alpha 4 (GABRA4), GABA A Receptor alpha 2 (GABRA2), GABA, GABA A Receptor alpha 5 (GABRA5), GABA A Receptor alpha 3 (GABRA3), GABA A receptor alpha 1 (GABRA1), GABA A Receptor alpha 6 (GABRA6)
Leads to: step 6

(6) Complex assembly
Inputs: 2 PLIC-1 (UBQLN1) + GABA/GABA receptor [cytoplasm]
Outputs: GABA/GABA receptor/PLIC-1/PLIC-1 [cytoplasm]
Where:
  GABA/GABA receptor/PLIC-1/PLIC-1 = complex of GABA, 2 PLIC-1 (UBQLN1), GABA A Receptor alpha 6 (GABRA6), GABA A Receptor alpha 2 (GABRA2), GABA A Receptor alpha 3 (GABRA3), GABA A Receptor alpha 4 (GABRA4), GABA A receptor alpha 1 (GABRA1), GABA A Receptor alpha 5 (GABRA5)
Leads to: step 7

(7) Complex assembly
Inputs: GABA/GABA receptor/PLIC-1/PLIC-1 [cytoplasm]
Outputs: GABA receptor [cytoplasm] + GABA [cytoplasm] + 2 PLIC-1 (UBQLN1)
Leads to: step 10, step 6, step 8

(8) Complex assembly
Inputs: 2 PLIC-1 (UBQLN1) + GABA receptor/GABARAP/NSF [cytoplasm]
Outputs: GABA receptor/GABARAP/NSF/PLIC-1/PLIC-1 [cytoplasm]
Where:
  GABA receptor/GABARAP/NSF/PLIC-1/PLIC-1 = complex of 2 PLIC-1 (UBQLN1), GABA A Receptor alpha 6 (GABRA6), vesicle-fusing atpase (NSF), GABA A Receptor alpha 2 (GABRA2), GABA A Receptor alpha 3 (GABRA3), GABARAP, GABA A Receptor alpha 4 (GABRA4), GABA A receptor alpha 1 (GABRA1), GABA A Receptor alpha 5 (GABRA5)
Leads to: step 9

(9) Complex assembly
Inputs: GABA receptor/GABARAP/NSF/PLIC-1/PLIC-1 [cytoplasm]
Outputs: GABA receptor [cytoplasm] + 2 PLIC-1 (UBQLN1) + vesicle-fusing atpase (NSF) [cytoplasm] + GABARAP [cytoplasm]
Leads to: step 10, step 6, step 8

(10) Transport
Inputs: GABA receptor [cytoplasm]
Outputs: GABA receptor
Leads to: step 11

(11) Complex assembly
Inputs: GABA receptor + gephyrin (GPHN)
Outputs: GABA receptor/gephyrin
Where:
  GABA receptor/gephyrin = complex of GABA A Receptor alpha 4 (GABRA4), GABA A Receptor alpha 2 (GABRA2), GABA A Receptor alpha 5 (GABRA5), GABA A Receptor alpha 3 (GABRA3), GABA A receptor alpha 1 (GABRA1), gephyrin (GPHN), GABA A Receptor alpha 6 (GABRA6)
Leads to: step 12

(12) Complex assembly
Inputs: GABA [extracellular region] + GABA receptor/gephyrin
Outputs: GABA/GABA receptor + gephyrin (GPHN)
Leads to: step 11, step 5

Members (15): DNM1, GABARAP, GABRA1, GABRA2, GABRA3, GABRA4, GABRA5, GABRA6, GPHN, NSF, SRC, UBA1, UBE2A, UBE3A, UBQLN1